# sinI to sinR operon

Organism: Bacillus subtilis 168
Source: SubtiWiki

Genes in order:
1. sinI (BSU_24600): antagonist of SinR
2. sinR (BSU_24610): transcriptional regulator (Xre family)

Repressed by: abrB, scoC, sinR
Sigma factor: sigA
Activated by: spo0A
